Signalling family: OXT signalling
Organism: Mus musculus
Source: CellChatDB v2

Ligand -> receptor pairs (+ joins subunits):
1. Oxt -> Oxtr (secreted signaling; KEGG: mmu04080)

Ligand-side genes: Oxt (Oxytocin-neurophysin 1)
Receptor genes: Oxtr (Oxytocin receptor)